Pathway figure: GW501516, a PPARD Agonist, Ameliorates Tubulointerstitial Inflammation in Proteinuric Kidney Disease via Inhibition of TAK1-NFKB Pathway in Mice
Paper: GW501516, a PPARδ Agonist, Ameliorates Tubulointerstitial Inflammation in Proteinuric Kidney Disease via Inhibition of TAK1-NFκB Pathway in Mice. Xu Yang, et al. PLoS One. 2011;6(9):e25271. PMC3178624, F10
Text mining of the figure suggests these Homo sapiens genes: MAPK3, MAPK1, NFKB1, NFKBIA, CCL2, NFKB2, RELB, TLR4, TNFRSF1A, TNF, REL, RELA

Caption: Both TNFα and palmitate induce the phosphorylation of TAK1 in a receptor dependent manner. The phosphorylation of TAK1 activates the NFκB pathway via degradation of IκB. The p65 subunit of NFκB translocates into the nucleus, upregulates the transcription of the pro-inflammatory gene, MCP-1, and causes inflammation. GW501516 can inhibit the phosphorylation of TAK1, but not of MAPKs (including ERK), and the activation of the NFκB-associated inflammatory response in proximal tubular cells. TNFα: tumor necrotic factor α; TNFR: TNFα receptor; TLR4: toll-like receptor 4; IKK: IκB Kinase; FFA: free fatty acid; MCP-1: monocyte chemoattractant protein-1.
